8-oxoguanine deaminase
Rhea reaction RHEA:32067

Enzyme classification: EC 3.5.4.32, 8-oxoguanine deaminase
Equation: 8-oxoguanine + H2O + H(+) = urate + NH4(+)
Participants:
- 8-oxoguanine [7,8-dihydro-8-oxoguanine]: CHEBI:52617; formula C5H5N5O2, charge 0; SMILES Nc1nc2[nH]c(=O)[nH]c2c(=O)[nH]1
- H2O [water]: CHEBI:15377; formula H2O, charge 0; SMILES O
- H(+) [hydron]: CHEBI:15378; formula H, charge 1; SMILES [H+]
- urate [7,9-dihydro-1H-purine-2,6,8(3H)-trione]: CHEBI:17775; formula C5H4N4O3, charge 0; SMILES O=c1[nH]c(=O)c2[nH]c(=O)[nH]c2[nH]1
- NH4(+) [ammonium]: CHEBI:28938; formula H4N, charge 1; SMILES [NH4+]
Reaction SMILES (left to right): NC1=NC2=C(NC(=O)N2)C(=O)N1.[H]O[H].[H+]>>O=C1NC(=O)C2=C(N1)NC(=O)N2.[H][N+]([H])([H])[H]
Status: approved, chemically balanced.
Gene Ontology function: GO:0102127 8-oxoguanine deaminase activity
Cross-references: KEGG R09876; MetaCyc RXN-11455

Enzymes curated in Swiss-Prot (1 proteins, 1 organisms):
- Pseudomonas aeruginosa (strain ATCC 15692 / DSM 22644 / CIP 104116 / JCM 14847 / LMG 12228 / 1C / PRS 101 / PAO1): PA0142, 8-oxoguanine deaminase (Q9I6Z0; experimental; PMID:20088583)

Literature: PMID:20088583
